Reaction: Diacylglycerol(plasmodium,C16:0,C18:0) (MNXM1092764) + octadecanoate (MNXM236) = 1-hexadecanoyl-2,3-dioctadecanoyl-sn-glycerol (MNXM1094238) + H2O (WATER)
Not balanced or not checked.

The same reaction in each source database:
- BiGG: H+ + Octadecanoate (n-C18:0) + Diacylglycerol(plasmodium,C16:0,C18:0) = H2O H2O + 1-hexadecanoyl-2,3-dioctadecanoyl-sn-glycerol

Names: Triacylglycerol acyl hydrolase(16:0/18:0/18:0)

Source identifiers: BiGG TAGAH_pf_16_0_18_0_18_0
MetaNetX MNXR162885
